MNXR151747: Uptake of Rtotal3 by enterocytes

Reaction: diphosphate [side 1] + Rtotalcoa c [side 1] + AMP [side 1] = ATP [side 1] + CoA [side 1] + R total 3 position [side 2]
Not balanced or not checked. Transport between compartments.
Compounds:
- diphosphate (MNXM11; chebi:33019), HO7P2, charge -3, SMILES [H]OP(=O)([O-])OP(=O)([O-])[O-]
- Rtotalcoa c (MNXM4801; biggM:Rtotalcoa), C22H31N7O17P3S*, charge -4, SMILES [*]C(=O)SCCNC(=O)CCNC(=O)[C@H](O)C(C)(C)COP(=O)([O-])OP(=O)([O-])OC[C@H]1O[C@@H](N2C=NC3=C2N=CN=C3N)[C@H](O)[C@@H]1OP(=O)([O-])[O-]
- AMP (MNXM728294; chebi:456215), C10H12N5O7P, charge -2, SMILES NC1=NC=NC2=C1N=CN2[C@@H]1O[C@H](COP(=O)([O-])[O-])[C@@H](O)[C@H]1O
- ATP (MNXM3; chebi:30616), C10H12N5O13P3, charge -4, SMILES NC1=NC=NC2=C1N=CN2[C@@H]1O[C@H](COP(=O)([O-])OP(=O)([O-])OP(=O)([O-])[O-])[C@@H](O)[C@H]1O
- CoA (MNXM727276; chebi:57287), C21H32N7O16P3S, charge -4, SMILES CC(C)(COP(=O)([O-])OP(=O)([O-])OC[C@H]1O[C@@H](N2C=NC3=C2N=CN=C3N)[C@H](O)[C@@H]1OP(=O)([O-])[O-])[C@@H](O)C(=O)NCCC(=O)NCCS
- R total 3 position (MNXM739623; biggM:Rtotal3)

The same reaction in each source database:
- BiGG RTOTAL3FATPc (Uptake of Rtotal3 by enterocytes): AMP C10H12N5O7P [cytosol] + Diphosphate [cytosol] + Rtotal3coa c [cytosol] = ATP C10H12N5O13P3 [cytosol] + Coenzyme A [cytosol] + R total 3 position [extracellular]
